EPO receptor signaling
Organism: Pan troglodytes. WikiPathways WP878.
This pathway was inferred from Homo sapiens pathway WP581(r22574)] with a 88% conversion rate.
Classified as: erythropoietin signaling pathway

The erythropoietin receptor is a 66 kDa peptide and is a member of the cytokine receptor family. The receptor is tyrosine phosphorylated upon binding by erythropoietin and associates with and activates the tyrosine kinase, JAK2, which activates different intracellular pathways including: Ras/MAP kinase, phosphatidylinositol 3-kinase and STAT transcription factors. The stimulated erythropoietin receptor appears to have a role in erythroid cell survival. Defects in the erythropoietin receptor may produce erythroleukemia and familial erythrocytosis. Source: Wikipedia

This pathway is based on ScienceSlides.

How the pathway is wired:
- EPO leads to EPOR
- PTPRU inhibits JAK2
- JAK2 leads to P; P (2xSTAT1 complex)
- P (GRB2:RAF1:SOS1:IRS2:JAK2:IRS1:RASA1 complex) leads to MAP2K1
- P leads to P; P (STAT5B:STAT5A complex)
- SOCS1:CISH complex inhibits JAK2
- P leads to P; P (2xSTAT3 complex)

Members (26): EPOR, JAK2, SRC, PIK3CG, GRB2, EPO, SHC1, PDK1, STAT1, MAPK3, MAP2K1, MAP2K2, AKT1, MAPK1, SOCS1, STAT5B, CISH, STAT5A, STAT3, PTPRC, PTPRU, RAF1, SOS1, IRS2, IRS1, RASA1

References:
- Zhu Y et al. (1994) The molecular physiology of erythropoietin and the erythropoietin receptor. Curr Opin Hematol. PMID 9371269
- Lacombe C et al. (1999) The molecular biology of erythropoietin. Nephrol Dial Transplant. PMID 10334664